dimethyl phthalate
Bombyx mori, Comparative Toxicogenomics Database, MeSH C024629

Effects on cell and tissue processes:
- dimethyl phthalate results in increased response to odorant, in Arthropod Antennae (PMID 10667991)
